Text mining of the figure suggests these Homo sapiens genes: MSTN, SMAD2, SMAD3

Caption: An overview of various approaches used in myostatin inhibition. Various factors and approaches in myostatin inhibition as outlined in and . Treatments applied in clinical trials have been colored yellow. The Smad2/3 intracellular signaling pathway downstream the ActRIIB leads to altered gene transcription of muscle regulatory factors.
Paper: Antimyostatin Treatment in Health and Disease: The Story of Great Expectations and Limited Success. Tue L. Nielsen, et al. Cells. 2021 Mar;10(3):533. PMC8001237, F1
Pathway figure: An overview of various approaches used in myostatin inhibition
